Regulon: GlpR regulon
Organism: Escherichia coli str. K-12 substr. MG1655
Source: RegPrecise 3
Regulator type: Transcription factor
Regulation mode: repressor
Size: 12 genes in 6 operons
Method: comparative genomics reconstruction; positions are relative to the first gene's start codon
Biological process: Glycerol utilization
Effector: Glycerol 3-phosphate
Regulator family: DeoR
Regulator locus tag: b3423
Regulog: GlpR - Enterobacteriales

Regulated operons:
Operon glpE-glpG
  Site: TGTTCGTTATCGAACA at -155 (score 5.3)
  glpE (b3425): thiosulfate sulfurtransferase
  glpG (b3424): membrane protein GlpG
Operon glpD
  Site: TGTTCGATAACGAACA at -50 (score 5.3)
  glpD (b3426): aerobic glycerol-3-phosphate dehydrogenase
Operon glpT-glpQ
  Sites: TGTTTGATTTCGCGCA at -218 (score 3.9); TGCGTCATTTTGAACA at -166 (score 3.7)
  glpT (b2240): glycerol-3-phosphate transporter
  glpQ (b2239): glycerophosphoryl diester phosphodiesterase
Operon glpA-glpB-glpC
  Site: TGCGCGAAATCAAACA at -70 (score 5)
  glpA (b2241): anaerobic glycerol-3-phosphate dehydrogenase subunit A
  glpB (b2242): anaerobic glycerol-3-phosphate dehydrogenase subunit B
  glpC (b2243): anaerobic glycerol-3-phosphate dehydrogenase subunit C
Operon glpF-glpK-glpX
  Sites: GGCGCGATAACGCTCA at -158 (score 4.2); TGCTCGTTAACGATAA at -96 (score 5.2)
  glpF (b3927): glycerol uptake facilitator protein
  glpK (b3926): glycerol kinase
  glpX (b3925): fructose 1,6-bisphosphatase II
Operon glpR
  Site: TGCGCGAAAACGAAAA at -35 (score 5.1)
  glpR (b3423): glycerol-3-phosphate regulon repressor
